# Sleep Initiation and Maintenance Disorders
Organism: Homo sapiens
Source: DisGeNet, disease

Members (4):
ADORA2A, GABRB3, LMX1B, MEIS1